# synaptotagmin-3
KEGG ortholog K19903
Symbol: SYT3

Functional classification:
* KEGG Orthology (KO) > Brite Hierarchies > Protein families: genetic information processing > Membrane trafficking
* Membrane trafficking > Exocytosis > Calcium ion-dependent exocytosis > Synaptotagmins

Genes in model organisms:
* Homo sapiens (human): SYT3
* Mus musculus (house mouse): Syt3
* Rattus norvegicus (rat): Syt3
* Danio rerio (zebrafish): syt3

Cross-references:
* GO: 0019905 0005544

References:
* Yoo JC et al. SYT14L, especially its C2 domain, is involved in regulating melanocyte differentiation. J Dermatol Sci 72:246-51 (2013) doi:10.1016/j.jdermsci.2013.07.010
